# PLB1 (Phospholipase B1, membrane-associated, Q05017), Oryctolagus cuniculus

Lipid metabolism enzyme curated in SwissLipids (SLP:000000630). Curated reactions: 7.

- H2O + 2-(9Z)-octadecenoylglycerol => (9Z)-octadecenoate + H+ + glycerol [RHEA:38492]
- 1-(9Z)-octadecenoylglycerol + H2O => H+ + glycerol + (9Z)-octadecenoate [RHEA:38488]
- 1,2-dioleoylglycerol + H2O => H+ + (9Z)-octadecenoate + 1-(9Z)-octadecenoylglycerol [RHEA:40968]
- 1,3-di-(9Z-octadecenoyl)-glycerol + H2O => (9Z)-octadecenoylglycerol + (9Z)-octadecenoate + H+ [RHEA:39940]
- H2O + 1-hexadecanoyl-2-(9Z,12Z-octadecadienoyl)-sn-glycero-3-phosphocholine => H+ + (9Z,12Z)-octadecadienoate + 1-hexadecanoyl-sn-glycero-3-phosphocholine [RHEA:40812]
- H2O + 1-hexadecanoyl-2-(9Z,12Z-octadecadienoyl)-sn-glycero-3-phosphocholine => 2-(9Z,12Z-octadecadienoyl)-sn-glycero-3-phosphocholine + hexadecanoate + H+ [RHEA:40972]
- 1,2-dihexadecanoyl-sn-glycero-3-phosphocholine + 2 H2O => choline alfoscerate + 2 H+ + 2 hexadecanoate [RHEA:40976]